A KEGG ortholog group

This ortholog is GRAS family protein RAM1.
KEGG ortholog K27750
Symbol: RAM1

Genes in model organisms
  Oryza sativa japonica (Japanese rice): 107276343
